S1pr3 (MGI:MGI:1339365)
Organism: Mus musculus
Type: Gene Ontology causal activity model

Annotated activities:
- S1pr3 has G protein-coupled receptor activity [author statement supported by traceable reference: PMID 11443127]
- S1pr3 acts causally upstream of or within regulation of interleukin-1 beta production [mutant phenotype: PMID 18305483]
- S1pr3 acts causally upstream of or within cytokine production [mutant phenotype: PMID 18305483]
- S1pr3 acts causally upstream of or within Notch signaling pathway [direct assay: PMID 23117660]
- S1pr3 acts causally upstream of or within adenylate cyclase-inhibiting G protein-coupled receptor signaling pathway [direct assay: PMID 11443127]
- S1pr3 acts causally upstream of or within inflammatory response [mutant phenotype: PMID 18305483]
Other statements:
- S1pr3 (located in plasma membrane) [author statement supported by traceable reference: PMID 11443127]